Coenzyme A biosynthesis in Christiangramia forsetii (strain DSM 17595 / CGMCC 1.15422 / KT0803) (Gramella forsetii)

Class: Cofactor biosynthesis

Sub-pathway: CoA from (R)-pantothenate
Step 1 of 5: Type III pantothenate kinase, gene coaX (GFO_2981), UniProt A0M5N3, EC 2.7.1.33
  (R)-pantothenate + ATP = (R)-4'-phosphopantothenate + ADP + H(+) [RHEA:16373]
  Cofactors: NH4(+), K(+)
  Location: Cytoplasm
  Function: Catalyzes the phosphorylation of pantothenate (Pan), the first step in CoA biosynthesis.
  Evidence for the pathway: by sequence model
Step 4 of 5: Phosphopantetheine adenylyltransferase, gene coaD (GFO_2685), UniProt A0M4U6, EC 2.7.7.3
  (R)-4'-phosphopantetheine + ATP + H(+) = 3'-dephospho-CoA + diphosphate [RHEA:19801]
  Cofactors: Mg(2+)
  Location: Cytoplasm
  Function: Reversibly transfers an adenylyl group from ATP to 4'-phosphopantetheine, yielding dephospho-CoA (dPCoA) and pyrophosphate.
  Evidence for the pathway: by sequence model
